Curated chemical-gene interactions, Comparative Toxicogenomics Database
Organism: Rattus norvegicus

Effects on cell and tissue processes:
- the compound results in increased positive regulation of DNA-binding transcription factor activity, in Pituitary Gland, Cell Line, Tumor (PMID 31566444)

Compound: N-benzoylalanine (MeSH C047207)
